MRNA capping in Rice dwarf virus (isolate Akita) (RDV)

Class: mRNA processing

Member: Putative mRNA-capping enzyme P5, UniProt P14583, EC 2.7.7.50
  a 5'-end diphospho-ribonucleoside in mRNA + GTP + H(+) = a 5'-end (5'-triphosphoguanosine)-ribonucleoside in mRNA + diphosphate [RHEA:67012]
  Location: Virion. Host cytoplasm
